Phospholipid metabolism in Ehrlichia canis (strain Jake)

Class: Lipid metabolism

Member: Phosphate acyltransferase, gene plsX (Ecaj_0575), UniProt Q3YRP6, EC 2.3.1.274
  a fatty acyl-[ACP] + phosphate = an acyl phosphate + holo-[ACP] [RHEA:42292]
  Location: Cytoplasm
  Evidence for the pathway: by sequence model
Member: Glycerol-3-phosphate acyltransferase, gene plsY (Ecaj_0007), UniProt Q3YT97, EC 2.3.1.275
  an acyl phosphate + sn-glycerol 3-phosphate = a 1-acyl-sn-glycero-3-phosphate + phosphate [RHEA:34075]
  Location: Cell inner membrane; Multi-pass membrane protein
  Function: Catalyzes the transfer of an acyl group from acyl-phosphate (acyl-PO(4)) to glycerol-3-phosphate (G3P) to form lysophosphatidic acid (LPA). This enzyme utilizes acyl-phosphate as fatty acyl donor, but not acyl-CoA or acyl-ACP.
  Evidence for the pathway: by sequence model
